branched-chain-fatty-acid kinase
Rhea reaction RHEA:24156

Enzyme classification: EC 2.7.2.14, branched-chain-fatty-acid kinase
Equation: 2-methylpropanoate + ATP = 2-methylpropanoyl phosphate + ADP
Left side:
- 2-methylpropanoate [isobutyrate]: CHEBI:48944; formula C4H7O2, charge -1; SMILES CC(C)C(=O)[O-]
- ATP [ATP(4−)]: CHEBI:30616; formula C10H12N5O13P3, charge -4; SMILES Nc1ncnc2c1ncn2[C@@H]1O[C@H](COP(=O)([O-])OP(=O)([O-])OP(=O)([O-])[O-])[C@@H](O)[C@H]1O
Right side:
- 2-methylpropanoyl phosphate [2-methylpropanoyl phosphate(2−)]: CHEBI:58131; formula C4H7O5P, charge -2; SMILES CC(C)C(=O)OP(=O)([O-])[O-]
- ADP [ADP(3−)]: CHEBI:456216; formula C10H12N5O10P2, charge -3; SMILES Nc1ncnc2c1ncn2[C@@H]1O[C@H](COP(=O)([O-])OP(=O)([O-])[O-])[C@@H](O)[C@H]1O
Reaction SMILES (left to right): CC(C)C(=O)[O-].NC1=NC=NC2=C1N=CN2[C@@H]1O[C@H](COP(=O)([O-])OP(=O)([O-])OP(=O)([O-])[O-])[C@@H](O)[C@H]1O>>CC(C)C(=O)OP(=O)([O-])[O-].NC1=NC=NC2=C1N=CN2[C@@H]1O[C@H](COP(=O)([O-])OP(=O)([O-])[O-])[C@@H](O)[C@H]1O
Status: approved, chemically balanced.
Gene Ontology function: GO:0047758 ATP:2-methylpropanoate phosphotransferase activity
Cross-references: MetaCyc BRANCHED-CHAIN-FATTY-ACID-KINASE-RXN; KEGG R04002
Specific form of: a fatty acid + ATP = a fatty acyl phosphate + ADP (RHEA:60168)

Literature: PMID:6288660
